Participants:
- 5-methoxy-2-methyl-3-(all-trans-octaprenyl)benzene-1,4-diol [5-methoxy-2-methyl-3-octaprenylhydroquinone]: CHEBI:60656; formula C48H74O3, charge 0; SMILES COc1cc(O)c(C)c(C/C=C(\C)CC/C=C(\C)CC/C=C(\C)CC/C=C(\C)CC/C=C(\C)CC/C=C(\C)CC/C=C(\C)CCC=C(C)C)c1O
- prephenate [(1s,4s)-prephenate(2−)]: CHEBI:29934; formula C10H8O6, charge -2; SMILES O=C([O-])C(=O)C[C@]1(C(=O)[O-])C=C[C@@H](O)C=C1
- A [hydrogen acceptor]: CHEBI:13193; formula R, charge 0; SMILES *
- H(+) [hydron]: CHEBI:15378; formula H, charge 1; SMILES [H+]
- 3-demethylubiquinol-8: CHEBI:61705; formula C48H74O4, charge 0; SMILES COc1c(O)c(O)c(C)c(C/C=C(\C)CC/C=C(\C)CC/C=C(\C)CC/C=C(\C)CC/C=C(\C)CC/C=C(\C)CC/C=C(\C)CCC=C(C)C)c1O
- 3-phenylpyruvate [keto-phenylpyruvate]: CHEBI:18005; formula C9H7O3, charge -1; SMILES O=C([O-])C(=O)Cc1ccccc1
- AH2 [hydrogen donor]: CHEBI:17499; formula H2R, charge 0; SMILES [H]*[H]
- CO2 [carbon dioxide]: CHEBI:16526; formula CO2, charge 0; SMILES O=C=O
Reaction SMILES (left to right): COC1=CC(O)=C(C)C(C/C=C(\C)CC/C=C(\C)CC/C=C(\C)CC/C=C(\C)CC/C=C(\C)CC/C=C(\C)CC/C=C(\C)CCC=C(C)C)=C1O.[H][C@]1(O)C=C[C@@](CC(=O)C(=O)[O-])(C(=O)[O-])C=C1.*.[H+]>>COC1=C(O)C(O)=C(C)C(C/C=C(\C)CC/C=C(\C)CC/C=C(\C)CC/C=C(\C)CC/C=C(\C)CC/C=C(\C)CC/C=C(\C)CCC=C(C)C)=C1O.O=C([O-])C(=O)CC1=CC=CC=C1.[H]*[H].O=C=O
Status: approved, chemically balanced.

Enzymes curated in Swiss-Prot (2 proteins, 1 organisms):
- Escherichia coli (strain K12): ubiV, Ubiquinone biosynthesis hydroxylase UbiV (P45475; physiological direction left-to-right; experimental; PMID:38507448); ubiU, Ubiquinone biosynthesis hydroxylase UbiU (P45527; physiological direction left-to-right; experimental; PMID:38507448)

Literature: PMID:38507448, PMID:31289180

These participants make up RHEA:81691: 5-methoxy-2-methyl-3-(all-trans-octaprenyl)benzene-1,4-diol + prephenate + A + H(+) = 3-demethylubiquinol-8 + 3-phenylpyruvate + AH2 + CO2
Cross-references: EcoCyc RXN-24718; MetaCyc RXN-24718
Specific form of: a 5-methoxy-2-methyl-3-(all-trans-polyprenyl)benzene-1,4-diol + prephenate + A + H(+) = a 3-demethylubiquinol + 3-phenylpyruvate + AH2 + CO2 (RHEA:81687)
